A glycan

Properties:
- Mass: 1625.5
- Composition: (Gal)1 (GlcNAc)4 (LFuc)1 (Man)3

Name of this glycan: (Gal)1 (GlcNAc)4 (LFuc)1 (Man)3
KEGG glycan G00400

References:
- Mizuochi T et al. Structural changes in the oligosaccharide chains of IgG in autoimmune MRL/Mp-lpr/lpr mice. J Immunol 145:1794-8 (1990) PMID:2391420
- Seok JS et al. Structures of the N-linked sugar chains in PAS-7 glycoprotein sharing the same protein core with PAS-6 glycoprotein from the bovine milk fat globule membrane. Biosci Biotechnol Biochem 65:901-12 (2001) PMID:11388471
- Oda Y et al. A new fungal lectin recognizing alpha(1-6)-linked fucose in the N-glycan. J Biol Chem 278:32439-47 (2003) PMID:12788923
- Endo T et al. Glycosylation of the variable region of immunoglobulin G--site specific maturation of the sugar chains. Mol Immunol 32:931-40 (1995) PMID:7476998
